Thiamine diphosphate biosynthesis in Erwinia amylovora (Fire blight bacteria)

Class: Cofactor biosynthesis

Member: Thiazole synthase, gene thiG, UniProt Q9F812, EC 2.8.1.10
  [ThiS sulfur-carrier protein]-C-terminal-Gly-aminoethanethioate + 2-iminoacetate + 1-deoxy-D-xylulose 5-phosphate = [ThiS sulfur-carrier protein]-C-terminal Gly-Gly + 2-[(2R,5Z)-2-carboxy-4-methylthiazol-5(2H)-ylidene]ethyl phosphate + 2 H2O + H(+) [RHEA:26297]
  Location: Cytoplasm
  Evidence for the pathway: by sequence model
